Ortholog: putative endopeptidase
KEGG ortholog K07386
Symbol: pepO
EC: 3.4.24.-

## Functional classification
  Enzymes > 3. Hydrolases > 3.4  Acting on peptide bonds (peptidases) > 3.4.24  Metalloendopeptidases > 3.4.24.-
  Peptidases > Metallo Peptidases > Family M13: neprilysin family

## Genes in model organisms
  Mycobacterium tuberculosis H37Rv: zmp1

## Cross-references
  COG:

## References
  Oetjen J et al. The divergently transcribed Streptococcus parasanguis virulence-associated fimA operon encoding an Mn(2+)-responsive metal transporter and pepO encoding a zinc metallopeptidase are not coordinately regulated. Infect Immun 70:5706-14 (2002)
